Regulon: NorR regulon
Species: Vibrio fischeri ES114
Database: RegPrecise 3
Biological process: Nitrosative stress response
Effector: Nitric oxide
Regulator family: Fis
Regulator locus tag: VF_1783
Regulog: NorR - Vibrionales
Regulator type: Transcription factor
Regulation mode: activator (repressor)
Size: 5 genes in 2 operons
Method: comparative genomics reconstruction; positions are relative to the first gene's start codon

Regulated operons:
- norV-norW-fpr-tehB. Sites: CAGTGTTAATTTGACAATT at -168 (score 5.4); TAGTGTCGTTTTGACAAAA at -148 (score 5.4); GATTGTCATAATGACACTT at -123 (score 5.6). Genes: norV (VF_1782): Anaerobic nitric oxide reductase flavorubredoxin; norW (VF_1781): Nitric oxide reductase FlRd-NAD(+) reductase (EC 1.18.1.-); fpr (VF_1780): Ferredoxin--NADP(+) reductase (EC 1.18.1.2); tehB (VF_1779): tellurite resistance protein B.
- norR1. Sites: AAGTGTCATTATGACAATC at -83 (score 5.6); TTTTGTCAAAACGACACTA at -58 (score 5.4); AATTGTCAAATTAACACTG at -38 (score 5.4). Genes: norR1 (VF_1783): anaerobic nitric oxide reductase transcription regulator, Fis family.
